Curated chemical-gene interactions, Comparative Toxicogenomics Database
Organism: Danio rerio

The compound results in increased expression of mRNA:
- abcc2, abcc3, neurog1 (PMID 25976698)
- hsp70.3, il1b, mt2 (PMID 24395442)
- gsk3ba (PMID 29283201)

The compound analog results in increased expression of mRNA:
- atf6, baxa, cat, hspa5, pmaip1, syvn1, tnfa (PMID 23800688)

The compound results in decreased expression of mRNA:
- ahr2, cyp1a, elavl3, mt2 (PMID 25976698)
- ccnd1 (PMID 29283201)
- gstp1.2 (PMID 24395442)

The compound results in increased expression of protein:
- ctnnb1, pcna (PMID 29283201)

The compound analog results in decreased expression of mRNA:
- pak2a, tp53 (PMID 23800688)

The compound affects the expression of mRNA:
- gfap (PMID 25976698)

The compound analog results in increased expression of protein:
- hspa5 (PMID 23800688)

The compound analog affects the expression of mRNA:
- mt2 (PMID 23800688)

Interactions in context:
- [the compound Nitrate results in increased abundance of the compound] which results in increased expression of ABCB4 mRNA (PMID 31617658)
- [the compound Nitrate results in increased abundance of the compound] which results in increased expression of ABCC1 mRNA (PMID 31617658)
- [the compound Nitrate results in increased abundance of the compound] which results in decreased expression of MIR122 mRNA (PMID 31617658)
- [the compound Nitrate results in increased abundance of the compound] which results in increased expression of NFE2L2A mRNA (PMID 31617658)
- [the compound Nitrate results in increased abundance of the compound] which results in increased expression of NR1I2 mRNA (PMID 31617658)
- the compound analog results in increased expression of and results in increased splicing of XBP1 mRNA (PMID 23800688)

Effects on cell and tissue processes:
- [the compound Nitrate results in increased abundance of the compound] which results in decreased cellular metabolic process, in Fibroblasts, Cell Line (PMID 31617658)
- the compound affects cranial skeletal system development, in Embryo, Nonmammalian (PMID 25976698)
- the compound affects embryo development ending in birth or egg hatching, in Embryo, Nonmammalian, Head (PMID 25976698)
- the compound affects embryo development ending in birth or egg hatching, in Embryo, Nonmammalian, Eye (PMID 25976698)
- the compound affects embryo development ending in birth or egg hatching, in Embryo, Nonmammalian, Yolk Sac (PMID 25976698)
- the compound affects embryo development ending in birth or egg hatching, in Embryo, Nonmammalian, Heart (PMID 25976698)
- the compound affects embryo development ending in birth or egg hatching, in Embryo, Nonmammalian, Notochord (PMID 25976698)
- the compound results in decreased glutathione derivative biosynthetic process, in Tissues (PMID 29283201)
- the compound results in increased lipid oxidation, in Tissues (PMID 29283201)
- [the compound results in increased lipid oxidation] which results in increased abundance of Malondialdehyde, in Tissues (PMID 29283201)
- the compound results in increased negative regulation of superoxide dismutase activity, in Tissues (PMID 29283201)
- the compound results in increased positive regulation of apoptotic process, in Body Regions (PMID 29283201)
- [the compound Nitrate results in increased abundance of the compound] which results in increased reactive oxygen species biosynthetic process, in Fibroblasts, Cell Line (PMID 31617658)
- [[the compound Nitrate results in increased abundance of the compound] which results in increased reactive oxygen species biosynthetic process] which results in increased abundance of Reactive Oxygen Species, in Fibroblasts, Cell Line (PMID 31617658)
- the compound affects regulation of heart rate, in Embryo, Nonmammalian (PMID 25976698)

Compound: Silver (MeSH D012834)
